RHEA:63792: tubulin-glutamate carboxypeptidase

Enzyme classification: EC 3.4.17.24, tubulin-glutamate carboxypeptidase
Equation: C-terminal L-alpha-aminoacyl-L-glutamyl-L-glutamyl-[tubulin] + H2O = C-terminal L-alpha-aminoacyl-L-glutamyl-[tubulin] + L-glutamate
Left side:
- C-terminal L-alpha-aminoacyl-L-glutamyl-L-glutamyl-[tubulin]: GENERIC:16435; reactive part C-terminal alpha-amino-acyl-L-glutamyl-L-glutamate residue (CHEBI:149555)
- H2O [water]: CHEBI:15377; formula H2O, charge 0; SMILES O
Right side:
- C-terminal L-alpha-aminoacyl-L-glutamyl-[tubulin]: GENERIC:16436; reactive part C-terminal alpha-amino-acyl-L-glutamate residue (CHEBI:149556)
- L-glutamate [L-glutamate(1−)]: CHEBI:29985; formula C5H8NO4, charge -1; SMILES [NH3+][C@@H](CCC(=O)[O-])C(=O)[O-]
Reaction SMILES (left to right): *N[C@@H](*)C(=O)N[C@@H](CCC(=O)[O-])C(=O)N[C@@H](CCC(=O)[O-])C(=O)[O-].[H]O[H]>>*N[C@@H](*)C(=O)N[C@@H](CCC(=O)[O-])C(=O)[O-].[NH3+][C@@H](CCC(=O)[O-])C(=O)[O-]
Status: approved, chemically balanced.
Cross-references: MetaCyc RXN-20873

Enzymes curated in Swiss-Prot (17 proteins, 9 organisms):
- Homo sapiens (Human): AGBL4, Cytosolic carboxypeptidase 6 (Q5VU57; physiological direction left-to-right; by similarity); AGBL5, Cytosolic carboxypeptidase-like protein 5 (Q8NDL9; physiological direction left-to-right; by similarity); AGBL1, Cytosolic carboxypeptidase 4 (Q96MI9; physiological direction left-to-right; by similarity); AGTPBP1, Cytosolic carboxypeptidase 1 (Q9UPW5; physiological direction left-to-right; experimental; PMID:22170066)
- Mus musculus (Mouse): Agbl4, Cytosolic carboxypeptidase 6 (Q09LZ8; physiological direction left-to-right; experimental; PMID:21074048); Agbl5, Cytosolic carboxypeptidase-like protein 5 (Q09M02; physiological direction left-to-right; experimental; PMID:24022482); Agbl1, Cytosolic carboxypeptidase 4 (Q09M05; physiological direction left-to-right; experimental; PMID:21074048); Agtpbp1, Cytosolic carboxypeptidase 1 (Q641K1; physiological direction left-to-right; experimental; PMID:21074048, PMID:22170066)
- Ailuropoda melanoleuca (Giant panda): AGBL5, Cytosolic carboxypeptidase-like protein 5 (D2GXM8; physiological direction left-to-right; by similarity)
- Bos taurus (Bovine): AGBL5, Cytosolic carboxypeptidase-like protein 5 (Q58CX9; physiological direction left-to-right; by similarity)
- Danio rerio (Zebrafish) (Brachydanio rerio): agtpbp1, Cytosolic carboxypeptidase 1 (Q4U2V3; physiological direction left-to-right; by similarity); agbl5, Cytosolic carboxypeptidase-like protein 5 (Q68EI3; physiological direction left-to-right; by similarity)
- Gallus gallus (Chicken): AGTPBP1, Cytosolic carboxypeptidase 1 (E1C3P4; physiological direction left-to-right; by similarity)
- Rattus norvegicus (Rat): Agbl5, Cytosolic carboxypeptidase-like protein 5 (B2GV17; physiological direction left-to-right; by similarity)
- Xenopus laevis (African clawed frog): agtpbp1, Cytosolic carboxypeptidase 1 (Q6DD21; physiological direction left-to-right; by similarity)
- Xenopus tropicalis (Western clawed frog) (Silurana tropicalis): agtpbp1, Cytosolic carboxypeptidase 1 (A9JRL3; physiological direction left-to-right; by similarity); agbl5, Cytosolic carboxypeptidase-like protein 5 (B0JZV4; physiological direction left-to-right; by similarity)

Literature: PMID:21074048, PMID:24743595, PMID:20519502, PMID:22170066, PMID:24022482
